# 9alpha-copalyl-diphosphate diphosphate-lyase (stemar-13-ene-forming)
KEGG reaction R09115

Equation
9alpha-Copalyl diphosphate <=> Stemar-13-ene + Diphosphate

Compounds
- Diphosphate (C00013, H4P2O7)
- 9alpha-Copalyl diphosphate (C11902, C20H36O7P2)
- Stemar-13-ene (C18223, C20H32)

Substrate-product pairs
- 9alpha-Copalyl diphosphate / Stemar-13-ene (RC02435)

Pathways
- Diterpenoid biosynthesis (map00904)
- Biosynthesis of secondary metabolites (map01110)

Enzymes
- stemar-13-ene synthase (EC 4.2.3.33)

Orthologs
- stemar-13-ene synthase (KSL8, DTC2, K14044)

Cross-references
- RHEA: 25555
